Organism: Homo sapiens

Regulation collected from pathway and interaction resources:
1. DDIT3 (DNA damage-inducible transcript 3 protein) induces transcription of [this gene product] [TransmiR; PMID 21402790]
2. DDIT3 (DDIT3 upstream open reading frame protein) induces transcription of [this gene product] [TransmiR; PMID 21402790]

Target: hsa-miR-708*
Identifier: MIMAT0004927